Betazole Action Pathway (SMP0000736, PW000713)

Organism: Homo sapiens
Category: Metabolite Pathway / Drug Action

Description
Betazole, also known as ametazole and Histalog, is a histamine H2 agonist that causes an increase in gastric acid secretion. Betazole is commonly used to evaluate acid production. Betazole binds to the H2 receptor to enhance the G protein signaling cascade to increase gastric secretion into the lumen. Gastric acid digests protein and absorbs calcium, iron and vitamin B12. Gastric acidity may also interfere with medication bioavailability. Measuring gastric acid secretion is useful to manage diseases involving acid production such as gastroesophageal reflux disease.

Reactions and transport
1. Transport: Chloride ion [Cytosol] => Chloride ion [Extracellular Space]; transporter: Chloride intracellular channel protein 2 (CLIC2)
2. Adenosine triphosphate [Cytoplasm] + Water [Cytoplasm] + Hydrogen Ion [Cytoplasm] + Potassium [Extracellular Space] => Adenosine diphosphate [Cytoplasm] + Phosphate [Cytoplasm] + Hydrogen Ion [Extracellular Space] + Potassium [Cytoplasm]; catalysed by H(+)/K(+) ATPase subunit (ATP4B, ATP4A) in Cell Membrane; EC 3.6.3.10
3. Betazole => Histamine H2 receptor (HRH2)
4. Carbon dioxide + Water => Hydrogen Ion + Hydrogen carbonate; catalysed by Carbonic anhydrase 1 (CA1); EC 4.2.1.1; in Cytoplasm
5. Transport: Hydrogen carbonate [Cytoplasm] => Hydrogen carbonate

Regulation
Activation (+): Histamine H2 receptor (HRH2) [Cell Membrane]; Histamine Activation of Histamine H2 Receptor; Histamine [Cell Membrane]
Activation (+): Gastrin Activation of Gastrin/cholecystokinin type B receptor; Gastrin/cholecystokinin type B receptor (CCKBR) [Cell Membrane]; Gastrin (GAST) [Cell Membrane]
Activation (+): H(+)/K(+) ATPase subunit (ATP4B, ATP4A); G-Protein Signaling Cascade; Gastrin/cholecystokinin type B receptor (CCKBR)
Inhibition (-): Somatostatin receptor type 4 (SSTR4); Somatostatin inhibition of Somatostatin receptor type 4; Somatostatin (SST)
Activation (+): Muscarinic acetylcholine receptor M3 (CHRM3); Acetylcholine; Acetylcholine activation of Muscarinic acetylcholine receptor M3

Linked pathways
Histamine Activation of Histamine H2 Receptor; Gastrin Activation of Gastrin/cholecystokinin type B receptor; Somatostatin inhibition of Somatostatin receptor type 4; Acetylcholine activation of Muscarinic acetylcholine receptor M3; G-Protein Signaling Cascade (SMP0000751) via H(+)/K(+) ATPase subunit, Muscarinic acetylcholine receptor M3, Histamine H2 receptor

Proteins
Potassium-transporting ATPase subunit beta (ATP4B, P51164); Potassium-transporting ATPase alpha chain 1 (ATP4A, P20648); Chloride intracellular channel protein 2 (CLIC2, O15247); Somatostatin receptor type 4 (SSTR4, P31391); Gastrin (GAST, P01350); Muscarinic acetylcholine receptor M3 (CHRM3, P20309); Histamine H2 receptor (HRH2, P25021); Gastrin/cholecystokinin type B receptor (CCKBR, P32239); Somatostatin (SST, P61278); Carbonic anhydrase 1 (CA1, P00915)

Metabolites
Acetylcholine; Adenosine diphosphate; Adenosine triphosphate; Carbon dioxide; Chloride ion; Histamine; Hydrogen Ion; Hydrogen carbonate; Phosphate; Potassium; Water; Betazole

References
PMID 14278820, PMID 6057052, PMID 25211241, PMID 1714721, PMID 7755641, PMID 10371214, PMID 9339381, PMID 22814392, PMID 17945253, PMID 3104879, PMID 2121614, PMID 15489334, PMID 1656976, PMID 15057823, PMID 2160952, PMID 2176086